# PAX7 (paired box 7)

Organism: Gallus gallus
Source: PhosphoSitePlus regulatory sites

Modified sites with a known effect (1):
- K85 sumoylation: VSHGCVSkILCRYQE | domain PAX | process: cell differentiation, induced; transcription, induced | note: regulation of neural crest and muscle development | PMID 23247248

Protein type: DNA-binding; Oncoprotein; Transcription factor
UniProt: O42349
